# 2-Naphthoic acid
KEGG compound C14101
Also called: 2-Naphthalenecarboxylic acid; beta-Naphthoic acid

Properties:
* Formula: C11H8O2
* Exact mass: 172.0524
* Mol weight: 172.18

Reactions:
* 2-Naphthoic acid <=> 5,6,7,8-Tetrahydro-2-naphthoic acid (R06898)
* 2-Naphthoic acid + FADH2 + Oxygen <=> 1-Hydroxy-2-naphthoate + FAD + H2O (R06902)
* 2-Naphthaldehyde + NAD+ + H2O <=> 2-Naphthoic acid + NADH + H+ (R06928, EC 1.2.1.-)
* 2-Naphthoyl-CoA + H2O <=> 2-Naphthoic acid + CoA (R07881, EC 2.8.3.-)

Pathways:
* Naphthalene degradation (map00626)
* Microbial metabolism in diverse environments (map01120)
* Degradation of aromatic compounds (map01220)

Cross-references:
* CAS: 93-09-4
* PubChem: 854337
* PDB-CCD: FIV[PDBj]
* NIKKAJI: J10.599F
